1-phosphatidylinositol-5-phosphate 4-kinase (EC 2.7.1.149): catalytic mechanism

Type II beta phosphotidylinositol phosphate kinase catalyses the phosphorylation of PI3P or PI5P on the 4-hydroxyl group and therefore it plays a central role in signal transduction. It has been shown to interact with its alpha isoform to enhance its enzymatic activity.
Reference protein: Phosphatidylinositol 5-phosphate 4-kinase type-2 beta, PIP4K2B (P78356) of Homo sapiens (Human)
Reaction: ATP(4-) (CHEBI:30616) + 1-phosphatidyl-1D-myo-inositol 5-phosphate(3-) (CHEBI:57795) => 1-phosphatidyl-1D-myo-inositol 4,5-bisphosphate(5-) (CHEBI:58456) + ADP(3-) (CHEBI:456216) + hydron (CHEBI:15378)

Mechanism proposal 1 (rating 3 of 3): Asp278 acts as a base to deprotonate the 4-hydroxyl group of inositol ring. The negatively charged oxygen atom of the hydroxyl group acts as a nucleophile and directly attack the terminal-phosphate of ATP. The product is formed via a SN2 mechanism. Mg2+ and Lys150 which coordinates with alpha-phosphate group of ATP stabilise the transition state.
Step 1. 
References: Protein kinases 6. The eukaryotic protein kinase superfamily: kinase (catalytic) domain structure and classification. (PMID:7768349); PIP4Kbeta interacts with and modulates nuclear localization of the high-activity PtdIns5P-4-kinase isoform PIP4Kalpha. (PMID:20583997)

Catalytic residues:
- Asp278 (Asp278 in PDB 1bo1 chain A, CATH 3.30.810.10): proton shuttle (general acid/base)
- Lys150 (Lys150 in PDB 1bo1 chain A, CATH 3.30.800.10): electrostatic stabiliser
